A KEGG ortholog group

Reactions catalysed
* Orotidine 5'-phosphate <=> UMP + CO2 (R00965)
* Orotidine 5'-phosphate + Diphosphate <=> Orotate + 5-Phospho-alpha-D-ribose 1-diphosphate (R01870)
* 5-FU + 5-Phospho-alpha-D-ribose 1-diphosphate <=> 5-Fluorouridine monophosphate + Diphosphate (R08231)

Pathways
* Pyrimidine metabolism (map00240)
* Drug metabolism - other enzymes (map00983)
* Metabolic pathways (map01100)
* Biosynthesis of cofactors (map01240)

Modules
* De novo pyrimidine biosynthesis, glutamine (+ PRPP) => UMP (M00051)

Diseases
* Orotic aciduria (H00198)

Functional classification
* Enzymes > 2. Transferases > 2.4  Glycosyltransferases > 2.4.2  Pentosyltransferases > 2.4.2.10  orotate phosphoribosyltransferase
* Enzymes > 4. Lyases > 4.1  Carbon-carbon lyases > 4.1.1  Carboxy-lyases > 4.1.1.23  orotidine-5'-phosphate decarboxylase

This ortholog is uridine monophosphate synthetase.
KEGG ortholog K13421
Symbol: UMPS
EC: 2.4.2.10, 4.1.1.23

Genes in model organisms
* Homo sapiens (human): UMPS
* Mus musculus (house mouse): Umps
* Drosophila melanogaster (fruit fly): r-l
* Caenorhabditis elegans (nematode): umps-1
* Arabidopsis thaliana (thale cress): AT3G54470
* Rattus norvegicus (rat): Umps
* Danio rerio (zebrafish): umps
* Oryza sativa japonica (Japanese rice): OsJ_04774, UMPS2

Cross-references
* GO: 0004588 0004590

References
* Suttle DP et al. Molecular cloning and nucleotide sequence for the complete coding region of human UMP synthase. Proc Natl Acad Sci U S A 85:1754-8 (1988) PMID:3279416
